RHEA:78807: carboxyaminopropylagmatine decarboxylase

Enzyme classification: EC 4.1.1.127, carboxyaminopropylagmatine decarboxylase
Equation: N(1)-[(S)-3-amino-3-carboxypropyl]agmatine + H(+) = N(1)-(3-aminopropyl)agmatine + CO2
Left side:
- N(1)-[(S)-3-amino-3-carboxypropyl]agmatine [N1-[(S)-3-amino-3-carboxypropyl]agmatine(2+)]: CHEBI:229577; formula C9H23N5O2, charge 2; SMILES NC(=[NH2+])NCCCC[NH2+]CC[C@H]([NH3+])C(=O)[O-]
- H(+) [hydron]: CHEBI:15378; formula H, charge 1; SMILES [H+]
Right side:
- N(1)-(3-aminopropyl)agmatine [N1-aminopropylagmatine(3+)]: CHEBI:64335; formula C8H24N5, charge 3; SMILES NC(=[NH2+])NCCCC[NH2+]CCC[NH3+]
- CO2 [carbon dioxide]: CHEBI:16526; formula CO2, charge 0; SMILES O=C=O
Reaction SMILES (left to right): NC(=[NH2+])NCCCC[NH2+]CC[C@H]([NH3+])C(=O)[O-].[H+]>>NC(=[NH2+])NCCCC[NH2+]CCC[NH3+].O=C=O
Status: approved, chemically balanced.
Cross-references: MetaCyc RXN2PN3-75

Enzymes curated in Swiss-Prot (1 proteins, 1 organisms):
- Synechocystis sp. (strain ATCC 27184 / PCC 6803 / Kazusa): sll0873, Carboxyaminopropylagmatine decarboxylase (P73562; physiological direction left-to-right; experimental; PMID:37878710)

Literature: PMID:37878710
